Curated chemical-gene interactions, Comparative Toxicogenomics Database (part 1 of 3)
Organism: Rattus norvegicus

The compound results in increased expression of mRNA:
- Cacna1d, Ccl2, Cd7, Defb50, Dennd4b, Dnah1, Enc1, Foxred2, Gmcl1, Hgf, Hmgn2, Hnf4a, Hpse2, Htr2b, Igg-2a, Il22ra2, Il2rg, Isg15, Klhl34, Klk9, Lgals2, Lrrfip1, Muc4, Nmu, Olr1092, Or13p5, Or1f20, Or2d2, Or4c103, Or5bb12, Or8c10b, Per2, Podxl, Pole4, Pot1b, Ppp1r8, Prss30, Psip1, Rnf43, Scn7a, Sele, Slc30a3, Spetex2f, Srd5a2, Stac2, Tm4sf20, Tmbim4, Tmprss3, Ttll3, Vom2r40, Zhx2 (PMID 20846436)
- A2m, Akr1b7, Asns, Cd36, Cxcl1, Fst, Lcn2, Mt1a, Nqo1, Pcolce, Prlr, Rgs4, RT1-Db1, Runx1, S100a9, Scg2, Serpina7, Slc13a5, Spink1, Sult2a2 (PMID 21149847)
- Il17a, Il1b, Il6, Jun, Nos2, Ptgs2, Rela, Tnf, Tnfsf11 (PMID 25698669)
- Becn1, Grin2d, Ranbp3l, Serpinb1b (PMID 20349343)
- Calca, Tac1 (PMID 7473211)
- Eif2ak2, Hmgb1 (PMID 26782432)
- Htr2a, Htr7 (PMID 16901936)
- Faslg (PMID 24932515)

The compound results in decreased expression of mRNA:
- Adamts12, Alox15, Bcl6, Btk, Ca6, Casp8, Ccn2, Cd22, Cd52, Cnr2, Colec12, Cpa3, Ctse, Cybb, Efna4, F13a1, Fgr, Hcls1, Hecw2, Ikzf1, Il1r2, Il21r, Il2rb, KLRA7, Lox, Npas2, Pdgfrl, Pla2g4a, Ptgs1, Rara, Si, Sit1, Spag16, Tenm4, Tnfrsf14, Tpsb2, Xdh (PMID 20846436)
- Acadsb, Angptl4, Ces1d, Crym, Cxcl12, CYP2C19, Dhrs7, Fmo1, Nat8, Nox4, Nrep, Obp3, Omd, Pbsn, Rdh16, Slc22a8, Slco1a4, Stac3 (PMID 21149847)
- C3, Ccng1, RT1-A2, RT1-CE16, RT1-CE2, RT1-CE3, RT1-CE4, Rt1-ec2, Vip (PMID 20349343)
- Star (PMID 24932515)
- Tnfrsf11b (PMID 30025850)

The compound results in increased expression of protein:
- Ccn1, Csf2, Il23a, Tlr3 (PMID 32044269)
- Crp, Hp, Il1b, Il6 (PMID 12669191)
- Il17a, Nlrp1a, P2rx4, Pycard (PMID 25450234)
- Ccl2, Rela, Vegfa (PMID 25698669)
- Cxcl2, Elane, Mpo (PMID 32061742)
- Fshb, Lhb, Nos2 (PMID 24932515)
- Bax, Casp3 (PMID 30025850)
- Eif2ak2, Hmgb1 (PMID 26782432)
- Calca (PMID 16690336)
- Cp (PMID 19330884)
- Fos (PMID 20727678)
- Hdac1 (PMID 32289289)
- P2rx7 (PMID 25935278)
- Ptgs2 (PMID 24676467)
- Tlr4 (PMID 39182545)
- Tnf (PMID 17377112)
- Tnfsf11 (PMID 27613480)

The compound results in increased phosphorylation of protein:
- Chuk, Ikbkb, Nfkbia, Rela (PMID 25935278)
- Mapk1, Mapk3 (PMID 39182545)
- Nfkb1 (PMID 38056805)
- Stat3 (PMID 32044269)

The compound results in increased secretion of protein:
- Ccl2, Il1b, Il6, Tnf (PMID 27613480)

The compound results in decreased expression of protein:
- Bcl2 (PMID 30025850)
- Il10 (PMID 24932515)
- Nfkbia (PMID 38056805)

The compound results in increased activity of protein:
- Casp3, Mpo (PMID 24932515)
- Ctsd (PMID 25698669)

The compound results in increased cleavage of protein:
- Casp1 (PMID 25450234)

The compound results in decreased activity of protein:
- Cat (PMID 23994749)

The compound results in increased expression of:
- Icam1 (PMID 20600813)

Interactions in context:
- Dexamethasone inhibits the reaction [the compound results in increased expression of AKR1B7 mRNA] (PMID 21149847)
- Prednisolone inhibits the reaction [the compound results in increased expression of AKR1B7 mRNA] (PMID 21149847)
- Dexamethasone inhibits the reaction [the compound results in decreased expression of ANGPTL4 mRNA] (PMID 21149847)
- Methotrexate inhibits the reaction [the compound results in increased expression of BAX protein] (PMID 30025850)
- Methotrexate inhibits the reaction [the compound results in decreased expression of BCL2 protein] (PMID 30025850)
- Capsaicin inhibits the reaction [the compound results in increased expression of CALCA mRNA] (PMID 7473211)
- rofecoxib inhibits the reaction [the compound results in increased expression of CALCA protein] (PMID 16690336)
- Diclofenac inhibits the reaction [the compound results in increased cleavage of CASP1 protein] (PMID 25450234)
- Luteolin inhibits the reaction [the compound results in increased cleavage of CASP1 protein] (PMID 25450234)
- Celecoxib inhibits the reaction [the compound results in increased activity of CASP3 protein] (PMID 24932515)
- chrysin inhibits the reaction [the compound results in increased activity of CASP3 protein] (PMID 24932515)
- Methotrexate inhibits the reaction [the compound results in increased expression of CASP3 protein] (PMID 30025850)
- andrographolide inhibits the reaction [the compound results in decreased activity of CAT protein] (PMID 32061742)
- [COL2A1 protein co-treated with Adjuvants, Immunologic co-treated with the compound] results in decreased activity of CAT protein (PMID 27028940)
- Diclofenac inhibits the reaction [the compound results in decreased activity of CAT protein] (PMID 23994749)
- Indomethacin inhibits the reaction [the compound results in decreased activity of CAT protein] (PMID 25698669, 39182545)
- Indomethacin promotes the reaction [morin inhibits the reaction [the compound results in decreased activity of CAT protein]] (PMID 25698669)
- Methotrexate inhibits the reaction [the compound results in decreased activity of CAT protein] (PMID 32061742)
- morin inhibits the reaction [the compound results in decreased activity of CAT protein] (PMID 25698669)
- morin promotes the reaction [Indomethacin inhibits the reaction [the compound results in decreased activity of CAT protein]] (PMID 25698669)
- nuciferine inhibits the reaction [the compound results in decreased activity of CAT protein] (PMID 39182545)
- [Quercetin binds to cadmium telluride analog] inhibits the reaction [the compound results in decreased activity of CAT protein] (PMID 23994749)
- Quercetin inhibits the reaction [the compound results in decreased activity of CAT protein] (PMID 23994749)
- Yohimbine inhibits the reaction [[COL2A1 protein co-treated with Adjuvants, Immunologic co-treated with the compound] results in decreased activity of CAT protein] (PMID 27028940)
- Indomethacin inhibits the reaction [the compound results in increased expression of CCL2 mRNA] (PMID 25698669)
- Indomethacin inhibits the reaction [the compound results in increased expression of CCL2 protein] (PMID 25698669)
- Indomethacin promotes the reaction [morin inhibits the reaction [the compound results in increased expression of CCL2 protein]] (PMID 25698669)
- Methotrexate inhibits the reaction [the compound results in increased expression of CCL2 mRNA] (PMID 27613480)
- Methotrexate inhibits the reaction [the compound results in increased expression of CCL2 protein] (PMID 27613480)
- Methotrexate inhibits the reaction [the compound results in increased secretion of CCL2 protein] (PMID 27613480)
- [morin co-treated with Indomethacin] inhibits the reaction [the compound results in increased expression of CCL2 mRNA] (PMID 25698669)
- morin inhibits the reaction [the compound results in increased expression of CCL2 mRNA] (PMID 25698669)
- morin inhibits the reaction [the compound results in increased expression of CCL2 protein] (PMID 25698669)
- morin promotes the reaction [Indomethacin inhibits the reaction [the compound results in increased expression of CCL2 protein]] (PMID 25698669)
- trikatu inhibits the reaction [the compound results in increased expression of CCL2 mRNA] (PMID 27613480)
- trikatu inhibits the reaction [the compound results in increased expression of CCL2 protein] (PMID 27613480)
- trikatu inhibits the reaction [the compound results in increased secretion of CCL2 protein] (PMID 27613480)
- cyanidin inhibits the reaction [the compound results in increased expression of CCN1 protein] (PMID 32044269)
- Dexamethasone inhibits the reaction [the compound results in increased expression of CD36 mRNA] (PMID 21149847)
- Apigenin inhibits the reaction [the compound results in increased phosphorylation of CHUK protein] (PMID 25935278)
- Diclofenac inhibits the reaction [the compound results in increased phosphorylation of CHUK protein] (PMID 25935278)
- [COL2A1 protein co-treated with Adjuvants, Immunologic co-treated with the compound] results in increased expression of PTGS2 protein (PMID 27028940)
- [COL2A1 protein co-treated with Adjuvants, Immunologic co-treated with the compound] results in increased expression of RELA protein (PMID 27028940)
- [COL2A1 protein co-treated with Adjuvants, Immunologic co-treated with the compound] results in increased expression of TNF protein (PMID 27028940)
- [COL2A1 protein co-treated with the compound] affects the abundance of Carnitine (PMID 24709313)
- [COL2A1 protein co-treated with the compound co-treated with hydroquinone] results in increased expression of and results in increased secretion of TNF protein (PMID 29908986)
- [COL2A1 protein co-treated with the compound co-treated with hydroquinone] results in increased secretion of IL1B protein (PMID 29908986)
- [COL2A1 protein co-treated with the compound] results in decreased abundance of 1-palmitoyl-2-lysophosphatidylcholine (PMID 24709313)
- [COL2A1 protein co-treated with the compound] results in decreased abundance of Acetylcarnitine (PMID 24709313)
- [COL2A1 protein co-treated with the compound] results in decreased abundance of Amino Acids (PMID 24709313)
- [COL2A1 protein co-treated with the compound] results in decreased abundance of hippuric acid (PMID 24709313)
- [COL2A1 protein co-treated with the compound] results in decreased abundance of Ketoglutaric Acids (PMID 24709313)
- [COL2A1 protein co-treated with the compound] results in decreased abundance of Palmitoylcarnitine (PMID 24709313)
- [COL2A1 protein co-treated with the compound] results in decreased abundance of p-Aminohippuric Acid (PMID 24709313)
- [COL2A1 protein co-treated with the compound] results in decreased abundance of Pantothenic Acid (PMID 24709313)
- [COL2A1 protein co-treated with the compound] results in decreased abundance of phenylpyruvic acid (PMID 24709313)
- [COL2A1 protein co-treated with the compound] results in decreased abundance of Pyridoxic Acid (PMID 24709313)
- [COL2A1 protein co-treated with the compound] results in decreased abundance of Spermidine (PMID 24709313)
- [COL2A1 protein co-treated with the compound] results in increased abundance of Allantoin (PMID 24709313)
- [COL2A1 protein co-treated with the compound] results in increased abundance of Amino Acids (PMID 24709313)
- [COL2A1 protein co-treated with the compound] results in increased abundance of Benzoic Acid (PMID 24709313)
- [COL2A1 protein co-treated with the compound] results in increased abundance of Citric Acid (PMID 24709313)
- [COL2A1 protein co-treated with the compound] results in increased abundance of Creatine (PMID 24709313)
- [COL2A1 protein co-treated with the compound] results in increased abundance of Creatinine (PMID 24709313)
- [COL2A1 protein co-treated with the compound] results in increased abundance of indole-3-carboxylic acid (PMID 24709313)
- [COL2A1 protein co-treated with the compound] results in increased abundance of indole-3-lactic acid (PMID 24709313)
- [COL2A1 protein co-treated with the compound] results in increased abundance of Kynurenic Acid (PMID 24709313)
- [COL2A1 protein co-treated with the compound] results in increased abundance of phenylacetylglycine (PMID 24709313)
- [COL2A1 protein co-treated with the compound] results in increased abundance of Succinic Acid (PMID 24709313)
- [COL2A1 protein co-treated with the compound] results in increased abundance of Taurine (PMID 24709313)
- [COL2A1 protein co-treated with the compound] results in increased abundance of Uric Acid (PMID 24709313)
- [COL2A1 protein co-treated with the compound] results in increased abundance of Uridine (PMID 24709313)
- [COL2A1 protein co-treated with the compound] results in increased abundance of xanthurenic acid (PMID 24709313)
- [COL2A1 protein co-treated with the compound] results in increased expression of FOXP3 mRNA (PMID 25481498)
- [COL2A1 protein co-treated with the compound] results in increased expression of IL1B protein (PMID 25481498)
- [COL2A1 protein co-treated with the compound] results in increased expression of IL6 protein (PMID 25481498)
- [COL2A1 protein co-treated with the compound] results in increased expression of RORC mRNA alternative form (PMID 25481498)
- [COL2A1 protein co-treated with the compound] results in increased expression of TNF protein (PMID 25481498)
- [COL2A1 protein co-treated with the compound] results in increased secretion of IL1B protein (PMID 24709313)
- Dexamethasone inhibits the reaction [[COL2A1 protein co-treated with the compound] results in decreased abundance of Amino Acids] (PMID 24709313)
- Dexamethasone inhibits the reaction [[COL2A1 protein co-treated with the compound] results in decreased abundance of Pantothenic Acid] (PMID 24709313)
- Dexamethasone inhibits the reaction [[COL2A1 protein co-treated with the compound] results in decreased abundance of phenylpyruvic acid] (PMID 24709313)
- Dexamethasone inhibits the reaction [[COL2A1 protein co-treated with the compound] results in increased abundance of Amino Acids] (PMID 24709313)
- Dexamethasone inhibits the reaction [[COL2A1 protein co-treated with the compound] results in increased abundance of Carnitine] (PMID 24709313)
- Dexamethasone inhibits the reaction [[COL2A1 protein co-treated with the compound] results in increased abundance of Citric Acid] (PMID 24709313)
- Dexamethasone inhibits the reaction [[COL2A1 protein co-treated with the compound] results in increased abundance of Creatine] (PMID 24709313)
- Dexamethasone inhibits the reaction [[COL2A1 protein co-treated with the compound] results in increased abundance of Creatinine] (PMID 24709313)
- Dexamethasone inhibits the reaction [[COL2A1 protein co-treated with the compound] results in increased abundance of phenylacetylglycine] (PMID 24709313)
- Dexamethasone inhibits the reaction [[COL2A1 protein co-treated with the compound] results in increased abundance of Succinic Acid] (PMID 24709313)
- Dexamethasone inhibits the reaction [[COL2A1 protein co-treated with the compound] results in increased abundance of Uric Acid] (PMID 24709313)
- Dexamethasone inhibits the reaction [[COL2A1 protein co-treated with the compound] results in increased abundance of Uridine] (PMID 24709313)
- Dexamethasone inhibits the reaction [[COL2A1 protein co-treated with the compound] results in increased secretion of IL1B protein] (PMID 24709313)
- [geniposide co-treated with phellodendrine co-treated with magnoflorine co-treated with Chlorogenic Acid co-treated with crocin co-treated with Flavonoids co-treated with Berberine Alkaloids] inhibits the reaction [[COL2A1 protein co-treated with the compound] results in decreased abundance of Amino Acids] (PMID 24709313)
- [geniposide co-treated with phellodendrine co-treated with magnoflorine co-treated with Chlorogenic Acid co-treated with crocin co-treated with Flavonoids co-treated with Berberine Alkaloids] inhibits the reaction [[COL2A1 protein co-treated with the compound] results in decreased abundance of Pantothenic Acid] (PMID 24709313)
- [geniposide co-treated with phellodendrine co-treated with magnoflorine co-treated with Chlorogenic Acid co-treated with crocin co-treated with Flavonoids co-treated with Berberine Alkaloids] inhibits the reaction [[COL2A1 protein co-treated with the compound] results in decreased abundance of phenylpyruvic acid] (PMID 24709313)
- [geniposide co-treated with phellodendrine co-treated with magnoflorine co-treated with Chlorogenic Acid co-treated with crocin co-treated with Flavonoids co-treated with Berberine Alkaloids] inhibits the reaction [[COL2A1 protein co-treated with the compound] results in increased abundance of Allantoin] (PMID 24709313)
- [geniposide co-treated with phellodendrine co-treated with magnoflorine co-treated with Chlorogenic Acid co-treated with crocin co-treated with Flavonoids co-treated with Berberine Alkaloids] inhibits the reaction [[COL2A1 protein co-treated with the compound] results in increased abundance of Amino Acids] (PMID 24709313)
- [geniposide co-treated with phellodendrine co-treated with magnoflorine co-treated with Chlorogenic Acid co-treated with crocin co-treated with Flavonoids co-treated with Berberine Alkaloids] inhibits the reaction [[COL2A1 protein co-treated with the compound] results in increased abundance of Carnitine] (PMID 24709313)
- [geniposide co-treated with phellodendrine co-treated with magnoflorine co-treated with Chlorogenic Acid co-treated with crocin co-treated with Flavonoids co-treated with Berberine Alkaloids] inhibits the reaction [[COL2A1 protein co-treated with the compound] results in increased abundance of Citric Acid] (PMID 24709313)
- [geniposide co-treated with phellodendrine co-treated with magnoflorine co-treated with Chlorogenic Acid co-treated with crocin co-treated with Flavonoids co-treated with Berberine Alkaloids] inhibits the reaction [[COL2A1 protein co-treated with the compound] results in increased abundance of Creatine] (PMID 24709313)
- [geniposide co-treated with phellodendrine co-treated with magnoflorine co-treated with Chlorogenic Acid co-treated with crocin co-treated with Flavonoids co-treated with Berberine Alkaloids] inhibits the reaction [[COL2A1 protein co-treated with the compound] results in increased abundance of Creatinine] (PMID 24709313)
- [geniposide co-treated with phellodendrine co-treated with magnoflorine co-treated with Chlorogenic Acid co-treated with crocin co-treated with Flavonoids co-treated with Berberine Alkaloids] inhibits the reaction [[COL2A1 protein co-treated with the compound] results in increased abundance of phenylacetylglycine] (PMID 24709313)
- [geniposide co-treated with phellodendrine co-treated with magnoflorine co-treated with Chlorogenic Acid co-treated with crocin co-treated with Flavonoids co-treated with Berberine Alkaloids] inhibits the reaction [[COL2A1 protein co-treated with the compound] results in increased abundance of Succinic Acid] (PMID 24709313)
- [geniposide co-treated with phellodendrine co-treated with magnoflorine co-treated with Chlorogenic Acid co-treated with crocin co-treated with Flavonoids co-treated with Berberine Alkaloids] inhibits the reaction [[COL2A1 protein co-treated with the compound] results in increased abundance of Uric Acid] (PMID 24709313)
- [geniposide co-treated with phellodendrine co-treated with magnoflorine co-treated with Chlorogenic Acid co-treated with crocin co-treated with Flavonoids co-treated with Berberine Alkaloids] inhibits the reaction [[COL2A1 protein co-treated with the compound] results in increased abundance of Uridine] (PMID 24709313)
- [geniposide co-treated with phellodendrine co-treated with magnoflorine co-treated with Chlorogenic Acid co-treated with crocin co-treated with Flavonoids co-treated with Berberine Alkaloids] inhibits the reaction [[COL2A1 protein co-treated with the compound] results in increased secretion of IL1B protein] (PMID 24709313)
- huang-lien-chieh-tu-tang inhibits the reaction [[COL2A1 protein co-treated with the compound] results in decreased abundance of Amino Acids] (PMID 24709313)
- huang-lien-chieh-tu-tang inhibits the reaction [[COL2A1 protein co-treated with the compound] results in decreased abundance of Pantothenic Acid] (PMID 24709313)
- huang-lien-chieh-tu-tang inhibits the reaction [[COL2A1 protein co-treated with the compound] results in decreased abundance of phenylpyruvic acid] (PMID 24709313)
- huang-lien-chieh-tu-tang inhibits the reaction [[COL2A1 protein co-treated with the compound] results in increased abundance of Allantoin] (PMID 24709313)
- huang-lien-chieh-tu-tang inhibits the reaction [[COL2A1 protein co-treated with the compound] results in increased abundance of Amino Acids] (PMID 24709313)
- huang-lien-chieh-tu-tang inhibits the reaction [[COL2A1 protein co-treated with the compound] results in increased abundance of Carnitine] (PMID 24709313)
- huang-lien-chieh-tu-tang inhibits the reaction [[COL2A1 protein co-treated with the compound] results in increased abundance of Citric Acid] (PMID 24709313)
- huang-lien-chieh-tu-tang inhibits the reaction [[COL2A1 protein co-treated with the compound] results in increased abundance of Creatine] (PMID 24709313)
- huang-lien-chieh-tu-tang inhibits the reaction [[COL2A1 protein co-treated with the compound] results in increased abundance of Creatinine] (PMID 24709313)
- huang-lien-chieh-tu-tang inhibits the reaction [[COL2A1 protein co-treated with the compound] results in increased abundance of phenylacetylglycine] (PMID 24709313)
- huang-lien-chieh-tu-tang inhibits the reaction [[COL2A1 protein co-treated with the compound] results in increased abundance of Succinic Acid] (PMID 24709313)
- huang-lien-chieh-tu-tang inhibits the reaction [[COL2A1 protein co-treated with the compound] results in increased abundance of Uridine] (PMID 24709313)
- huang-lien-chieh-tu-tang inhibits the reaction [[COL2A1 protein co-treated with the compound] results in increased secretion of IL1B protein] (PMID 24709313)
- [norisoboldine co-treated with COL2A1 protein co-treated with the compound] results in decreased expression of IL17A protein (PMID 25481498)
- [norisoboldine co-treated with COL2A1 protein co-treated with the compound] results in decreased expression of TGFB1 protein (PMID 25481498)
- [norisoboldine co-treated with COL2A1 protein co-treated with the compound] results in increased expression of IL10 protein (PMID 25481498)
- norisoboldine inhibits the reaction [[COL2A1 protein co-treated with the compound] results in increased expression of IL1B protein] (PMID 25481498)
- norisoboldine inhibits the reaction [[COL2A1 protein co-treated with the compound] results in increased expression of IL6 protein] (PMID 25481498)
- norisoboldine inhibits the reaction [[COL2A1 protein co-treated with the compound] results in increased expression of RORC mRNA alternative form] (PMID 25481498)
- norisoboldine inhibits the reaction [[COL2A1 protein co-treated with the compound] results in increased expression of TNF protein] (PMID 25481498)
- norisoboldine promotes the reaction [[COL2A1 protein co-treated with the compound] results in increased expression of FOXP3 mRNA] (PMID 25481498)
- Yohimbine inhibits the reaction [[COL2A1 protein co-treated with Adjuvants, Immunologic co-treated with the compound] results in increased expression of PTGS2 protein] (PMID 27028940)
- Yohimbine inhibits the reaction [[COL2A1 protein co-treated with Adjuvants, Immunologic co-treated with the compound] results in increased expression of RELA protein] (PMID 27028940)
- Yohimbine inhibits the reaction [[COL2A1 protein co-treated with Adjuvants, Immunologic co-treated with the compound] results in increased expression of TNF protein] (PMID 27028940)
- [Indomethacin co-treated with morin] inhibits the reaction [the compound results in increased expression of CP protein] (PMID 25698669)
- Indomethacin inhibits the reaction [the compound results in increased expression of CP protein] (PMID 25698669)
- Kalpaamruthaa inhibits the reaction [the compound results in increased expression of CP protein] (PMID 19330884)
- morin inhibits the reaction [the compound results in increased expression of CP protein] (PMID 25698669)
- Plant Extracts inhibits the reaction [the compound results in increased expression of CP protein] (PMID 19330884)
- Kalpaamruthaa inhibits the reaction [the compound results in increased expression of CRP protein] (PMID 19330884)
- Plant Extracts inhibits the reaction [the compound results in increased expression of CRP protein] (PMID 19330884)
- cyanidin inhibits the reaction [the compound results in increased expression of CSF2 protein] (PMID 32044269)
- [morin co-treated with Indomethacin] inhibits the reaction [the compound results in increased activity of CTSD protein] (PMID 25698669)
- morin inhibits the reaction [the compound results in increased activity of CTSD protein] (PMID 25698669)
- Dexamethasone inhibits the reaction [the compound results in increased expression of CXCL1 mRNA] (PMID 21149847)
- andrographolide inhibits the reaction [the compound results in increased expression of CXCL2 protein] (PMID 32061742)

Compound: Freund's Adjuvant (MeSH D005620)
